HNRNPUL2: innate immunity interactions
Curated in InnateDB. Organism: Homo sapiens.

EED interacts with HNRNPUL2 (physical association). anti bait coimmunoprecipitation, epithelial cell, prostate gland, PMID 24457600; affinity chromatography technology, PMID 24457600
RNF2 interacts with HNRNPUL2 (physical association). anti bait coimmunoprecipitation, epithelial cell, prostate gland, PMID 24457600; affinity chromatography technology, PMID 24457600